Organism: Homo sapiens
Cofactors: Pyridoxal 5'-phosphate
EC: 4.3.1.17; 4.3.1.18; 5.1.1.18

## Function
Catalyzes the synthesis of D-serine from L-serine. D-serine is a key coagonist with glutamate at NMDA receptors. Has dehydratase activity towards both L-serine and D-serine.

## Reactions catalysed
L-Serine => D-Serine

Enzyme or complex: Serine racemase (SRR, UniProt Q9GZT4)